Organism: Rickettsia rickettsii (strain Sheila Smith)

Sub-pathway: coproporphyrinogen-III from 5-aminolevulinate
Step 2 of 4: Porphobilinogen deaminase, gene hemC (A1G_04275), UniProt A8GSI6, EC 2.5.1.61
  4 porphobilinogen + H2O = hydroxymethylbilane + 4 NH4(+) [RHEA:13185]
  Cofactors: dipyrromethane
  Function: Tetrapolymerization of the monopyrrole PBG into the hydroxymethylbilane pre-uroporphyrinogen in several discrete steps.
  Evidence for the pathway: by sequence model
Step 4 of 4: Uroporphyrinogen decarboxylase, gene hemE (A1G_07520), UniProt A8GU66, EC 4.1.1.37
  uroporphyrinogen III + 4 H(+) = coproporphyrinogen III + 4 CO2 [RHEA:19865]
  Location: Cytoplasm
  Function: Catalyzes the decarboxylation of four acetate groups of uroporphyrinogen-III to yield coproporphyrinogen-III.
  Evidence for the pathway: by sequence model

Sub-pathway: protoporphyrinogen-IX from coproporphyrinogen-III (O2 route)
Step 1 of 1: Oxygen-dependent coproporphyrinogen-III oxidase, gene hemF (A1G_07495), UniProt A8GU63, EC 1.3.3.3
  coproporphyrinogen III + O2 + 2 H(+) = protoporphyrinogen IX + 2 CO2 + 2 H2O [RHEA:18257]
  Cofactors: a divalent metal cation
  Location: Cytoplasm
  Evidence for the pathway: by sequence model

Pathway: protoporphyrin-IX biosynthesis (porphyrin-containing compound metabolism) in Rickettsia rickettsii (strain Sheila Smith).
